SLC35G3 (acyl-malonyl condensing enzyme 1)
Signalling relations curated in SPIKE. Organism: Homo sapiens.

- Interacts with: EEF1A1 (Y2H) [PMID 16169070]; CRMP1 (Y2H) [PMID 16169070]